RDN5-1 (SGD:S000006479)
GO-CAM causal activity model. Organism: Saccharomyces cerevisiae S288C.

Annotated activities:
- RDN5-1 acts in cytoplasmic translation [mutant phenotype: PMID 16047201]
- RDN5-1 has structural constituent of ribosome [direct assay: PMID 16047201]
Other statements:
- RDN5-1 (part of cytosolic large ribosomal subunit) [direct assay: PMID 16047201]